Coenzyme A biosynthesis in Thermoanaerobacter sp. (strain X514)

Class: Cofactor biosynthesis

Sub-pathway: CoA from (R)-pantothenate
Step 1 of 5: Type III pantothenate kinase, gene coaX (Teth514_0801), UniProt B0K5B1, EC 2.7.1.33
  (R)-pantothenate + ATP = (R)-4'-phosphopantothenate + ADP + H(+) [RHEA:16373]
  Cofactors: NH4(+), K(+)
  Location: Cytoplasm
  Function: Catalyzes the phosphorylation of pantothenate (Pan), the first step in CoA biosynthesis.
  Evidence for the pathway: by sequence model
Step 4 of 5: Phosphopantetheine adenylyltransferase, gene coaD (Teth514_1736), UniProt B0K1X4, EC 2.7.7.3
  (R)-4'-phosphopantetheine + ATP + H(+) = 3'-dephospho-CoA + diphosphate [RHEA:19801]
  Cofactors: Mg(2+)
  Location: Cytoplasm
  Function: Reversibly transfers an adenylyl group from ATP to 4'-phosphopantetheine, yielding dephospho-CoA (dPCoA) and pyrophosphate.
  Evidence for the pathway: by sequence model
